# Poly(ribitol phosphate)
KEGG compound C00653
Also called: Poly-1,5-ribitol phosphate; (Ribitol phosphate)n; (Ribitol phosphate)n+1

Properties
Formula: (C5H11O7P)n

Reactions
UDP-glucose + Poly(ribitol phosphate) <=> UDP + beta-D-Glucosylpoly(ribitol phosphate) (R02716, EC 2.4.1.53)
UDP-N-acetyl-alpha-D-glucosamine + Poly(ribitol phosphate) <=> UDP + N-Acetyl-D-glucosaminyl-poly(ribitol phosphate) (R02717, EC 2.4.1.70)
ATP + D-Alanine + Poly(ribitol phosphate) <=> AMP + Diphosphate + O-D-Alanyl-poly(ribitol phosphate) (R02718, EC 6.1.1.13)

Comment
Same as: G10558

Cross-references
PubChem: 3924
